# pyruvate fermentation to acetate IV (PWY-5485)

Organism: Pseudomonas aeruginosa PAO1
Source: PAMDB

## Proteins
Acetate kinase (ackA, PA0836)

## Metabolites
ADP; ATP; phosphate; coenzyme A; acetate; formate; acetyl-CoA; pyruvate; acetyl phosphate